Pathway figure: Cellular pathways currently being targeted in the treatment of endometrial cancer (EC) and the potential actionable genes in EC identified via Next Generation Sequencing (NGS)
Paper: Understanding Molecular Landscape of Endometrial Cancer through Next Generation Sequencing: What We Have Learned so Far?. Siti-Syazani Suhaimi, et al. Front Pharmacol. 2016;7:409. PMC5088199, FIGURE 1
Automatic matches of the figure's words to Homo sapiens gene names (unchecked): KRAS, PIK3CA, PPP2R1A, ARID1A, BAD, PTEN, RXRA, MDM2, FBXW7, POLE, POLE4, POLE2, POLD1, POLD4, POLD3, POLD2

Caption: Cellular pathways currently being targeted in the treatment of endometrial cancer (EC) and the potential actionable genes in EC identified via Next Generation Sequencing (NGS). Red star depicted genes with clinically cancer-relevant drug interactions as defined by DGIdb (). (A) PI(3)K, MAPK, p53 and apoptosis pathway involving PIK3CA, PTEN, PPP2R1A, KRAS, P53, and BCL2, (B) cell cycle pathway involving FBXW7 and CCNE1 as well as (C) DNA replication pathway in eukaryote which involves POLE (DNA polymerase ). Figures were adapted from and . Adapted by permission from Macmillan Publishers Ltd: [NATURE GENETICS] (Seshagiri), copyright (2013).
